Regulon: YtrA regulon
Organism: Staphylococcus capitis SK14
Source: RegPrecise 3
Regulator type: Transcription factor
Regulation mode: repressor
Size: 5 genes in 1 operons
Method: comparative genomics reconstruction; positions are relative to the first gene's start codon
Biological process: Hypothetical ABC transporter
Regulator family: GntR/Others
Regulator locus tag: STACA0001_1986
Regulog: YtrA - Staphylococcaceae

Regulated operons:
- ytrA-ytrB-SA1746-SA1745-SA1744. Site: TGTATATATTATGTATATACA at -40 (score 7). Genes: ytrA (STACA0001_1986): transcription regulator GntR family; ytrB (STACA0001_1985): ABC transporter (ATP-binding protein); SA1746 (STACA0001_1984): putative membrane protein; SA1745 (STACA0001_1983): ABC transporter (ATP-binding protein); SA1744 (STACA0001_1982): putative membrane protein.
